Palmitate-activated astrocytes via SPT increase BACE1 in primary neurons by SMases
Palmitate-activated astrocytes via SPT increase BACE1 in primary neurons by SMases. Li Liu, et al. Neurobiol Aging. ;34(2):540-550. PMC3459302, F9

The astrocytes in the brain metabolize PA to generate ceramides through the de novo ceramide synthesis pathway by SPT, which initiates the release of soluble molecules, i.e. TNFα and IL-1β, from the astrocytes. In turn, these soluble molecules activate the SMase-ceramide pathway in the neurons to increase ceramide levels. Upregulated ceramide increase BACE1 level and enhance Aβ production (; ). The increased extracellular Aβ level may act on both the astrocytes and the neurons to enhance the intracellular ceramide levels. This ceramide-Aβ-ceramide cascade creates a continuing cycle to further induce cell death (; ).
